EIS1 (SGD:S000004633)
Organism: Saccharomyces cerevisiae S288C
Type: Gene Ontology causal activity model

Annotated activities:
- EIS1 has no recorded molecular function [no data found: GO_REF:0000015]
- EIS1 acts in eisosome assembly [mutant phenotype: PMID 20526336]
Other statements:
- EIS1 (located in cell periphery) [high throughput direct assay: PMID 26928762]
- EIS1 (located in cytoplasm) [high throughput direct assay: PMID 14562095]
- EIS1 (located in eisosome) [direct assay: PMID 19269952]
- EIS1 (located in mitochondrion) [high throughput direct assay: PMID 14576278]
- EIS1 (located in plasma membrane) [high throughput direct assay: PMID 22842922]